BioModels BIOMD0000000045: Borghans1997 - Calcium Oscillation - Model 3

Organism: Rattus
Publication: PMID 17029867
Annotated as: GO:0048016, GO:0019722, KEGG rno04020

Borghans1997 - Calcium Oscillation - Model 3
A theoretical expoloration of possible mechanisms of intracellular calcium oscillations has been studied, considering three hypothesis. This model corresponds to the third hypothesis.
This model is described in the article:
Complex intracellular calcium oscillations. A theoretical exploration of possible mechanisms.
Borghans JM, Dupont G, Goldbeter A.
Biophys. Chem. 1997 May; 66(1): 25-41
Abstract:
Intracellular Ca(2+) oscillations are commonly observed in a large number of cell types in response to stimulation by an extracellular agonist. In most cell types the mechanism of regular spiking is well understood and models based on Ca(2+)-induced Ca(2+) release (CICR) can account for many experimental observations. However, cells do not always exhibit simple Ca(2+) oscillations. In response to given agonists, some cells show more complex behaviour in the form of bursting, i.e. trains of Ca(2+) spikes separated by silent phases. Here we develop several theoretical models, based on physiologically plausible assumptions, that could account for complex intracellular Ca(2+) oscillations. The models are all based on one- or two-pool models based on CICR. We extend these models by (i) considering the inhibition of the Ca(2+)-release channel on a unique intracellular store at high cytosolic Ca(2+) concentrations, (ii) taking into account the Ca(2+)-activated degradation of inositol 1,4,5-trisphosphate (IP(3)), or (iii) considering explicity the evolution of the Ca(2+) concentration in two different pools, one sensitive and the other one insensitive to IP(3). Besides simple periodic oscillations, these three models can all account for more complex oscillatory behaviour in the form of bursting. Moreover, the model that takes the kinetics of IP(3) into account shows chaotic behaviour.

Compartments: extracellular (size 1) GO:0005615; cytosol (size 1) GO:0005829; intravesicular1 (size 1) GO:0005790; intravesicular2 (size 1)

Species
- EC [extracellular]: initial 0; CHEBI:29108; KEGG C00076
- Z [cytosol]: initial 0; CHEBI:29108; KEGG C00076
- Y [intravesicular2]: initial 0; CHEBI:29108; KEGG C00076
- X [intravesicular1]: initial 0.5; CHEBI:29108; KEGG C00076

Reactions
1. vin: EC [extracellular] => Z [cytosol]
   rate = cytosol * (v0 + v1 * beta)
   with v0 = 0.015, v1 = 0.012
   GO:0006816, GO:0007204
2. v2i: Z [cytosol] => Y [intravesicular2]
   rate = intravesicular2 * Vm2i * Z^2 / (K2i^2 + Z^2)
   with Vm2i = 3.1, K2i = 0.005
   GO:0051481, GO:0006816
3. v3i: Y [intravesicular2] => Z [cytosol]
   rate = cytosol * Vm3i * Y^2 * Z^2 / ((K3y^2 + Y^2) * (K3z^2 + Z^2))
   with Vm3i = 25, K3y = 0.065, K3z = 0.022
   GO:0005219, GO:0006816, GO:0007204
4. v4: Y [intravesicular2] => Z [cytosol]
   rate = cytosol * Kf * Y
   with Kf = 0.5
   GO:0006816, GO:0007204
5. v5: Z [cytosol] => EC [extracellular]
   rate = extracellular * K * Z
   with K = 1
   GO:0051481, GO:0006816
6. v6: X [intravesicular1] => Z [cytosol]
   rate = cytosol * Kf * X
   with Kf = 0.5
   GO:0006816, GO:0007204
7. v2s: Z [cytosol] => X [intravesicular1]
   rate = intravesicular1 * Vm2s * Z^2 / (K2s^2 + Z^2)
   with Vm2s = 1.5, K2s = 0.0265
   GO:0006816, GO:0051481
8. v3s: X [intravesicular1] => Z [cytosol]
   rate = cytosol * beta * Vm3s * X^2 / (K3s^2 + X^2)
   with Vm3s = 0.169, K3s = 0.1
   GO:0006816, GO:0051482

Parameters
beta = 1